Reaction: 1-18:2(9Z,12Z)-2-lysophosphatidylcholine + octadecanoyl-CoA = Phosphatidylcholine(18:2(9Z,12Z)/18:0) + CoA
Not balanced or not checked.
Compounds:
- 1-18:2(9Z,12Z)-2-lysophosphatidylcholine (MNXM1091653; biggM:1agpc182)
- octadecanoyl-CoA (MNXM1104352; chebi:57394), C39H66N7O17P3S, charge -4, SMILES CCCCCCCCCCCCCCCCCC(=O)SCCNC(=O)CCNC(=O)[C@H](O)C(C)(C)COP(=O)([O-])OP(=O)([O-])OC[C@H]1O[C@@H](N2C=NC3=C2N=CN=C3N)[C@H](O)[C@@H]1OP(=O)([O-])[O-]
- Phosphatidylcholine(18:2(9Z,12Z)/18:0) (MNXM1093781; biggM:pc182n6180)
- CoA (MNXM727276; chebi:57287), C21H32N7O16P3S, charge -4, SMILES CC(C)(COP(=O)([O-])OP(=O)([O-])OC[C@H]1O[C@@H](N2C=NC3=C2N=CN=C3N)[C@H](O)[C@@H]1OP(=O)([O-])[O-])[C@@H](O)C(=O)NCCC(=O)NCCS

The same reaction in each source database:
- BiGG: Coenzyme A + Phosphatidylcholine(18:2(9Z,12Z)/18:0) = Octadecanoyl-coa + 1-18:2(9Z,12Z)-2-lysophosphatidylcholine

Names: 2-lysophosphatidylcholine O-acyl transferase (18:2(9Z,12Z)/18:0)

Source identifiers: BiGG LPCAT_LNA_STC_sn2_c
MetaNetX MNXR159284
